Reaction: 2 a thymine in DNA = hnu + a cyclobutane dimer of non-adjacent thymidines in DNA
Not balanced or not checked.
Compounds:
- a thymine in DNA (MNXM1101161; metacycM:a-thymine-in-DNA), C10H12N2O11P2*2, charge -2, SMILES [*]OP(=O)([O-])OC[C@H]1O[C@@H](N2C=C(C)C(=O)NC2=O)C[C@@H]1OP(=O)([O-])O[*]
- hnu (MNXM517; chebi:30212)
- a cyclobutane dimer of non-adjacent thymidines in DNA (MNXM743873; metacycM:DNA-thymidine-dimer), C20H24N4O22P4*4, charge -4, SMILES [*]OP(=O)([O-])OC[C@H]1O[C@@H](N2C(=O)NC(=O)[C@]3(C)C2[C@]2(C)C(=O)NC(=O)N([C@H]4C[C@H](OP(=O)([O-])O[*])[C@@H](COP(=O)([O-])O[*])O4)C23)C[C@@H]1OP(=O)([O-])O[*]

The same reaction in each source database:
- MetaCyc: a cyclobutane dimer of non-adjacent thymidines in DNA + hν => 2 a thymidine in DNA

Names: deoxyribodipyrimidine photo-lyase
EC numbers: 4.1.99.3 (deoxyribodipyrimidine photo-lyase)
Source identifiers: MetaCyc RXN-19025
MetaNetX MNXR164159
